Organism: Homo sapiens
Source: CORUM
Cell line: LNCaP cells
Purification: coimmunoprecipitation; gst pull down
Reference: PMID 15178691

Subunits (2):
- AR (androgen receptor): Androgen receptor
- GSK3B (glycogen synthase kinase 3 beta): Glycogen synthase kinase-3 beta

Complex: AR-GSK3B complex
Glycogen synthase kinase-3 (GSK-3), a protein serine/threonine kinase that regulates beta-catenin degradation, phosphorylates and interacts with the androgen receptor (AR) and suppresses its ability to activate transcription.
Functions: nucleus; regulation of DNA-templated transcription; response to testosterone; cellular response to steroid hormone stimulus
Drugs: Using luciferase reporter gene experiments in LNCaP cells, it was shown that (the non-FDA approved drug) dihydrotestosterone (DHT) increases the activity of the AR-GSK3B complex (PMID: 15178691). However, the DHT-mediated induction of transcription from the PSA promoter was repressed by overexpression of wild-type GSK3B in a dose-dependent manner. The suppression of AR transactivation by GSK3B is abolished by the GSK3B inhibitor lithium chloride.
